MNXR167912: reaction in the MetaNetX namespace

Reaction: 1,3-dihexadecanoylglycerol + (9Z)-octadecenoate + H(+) = 1,3-dihexadecanoyl-2-(9Z-octadecenoyl)glycerol + H2O
Mass and charge balanced.
Compounds:
- 1,3-dihexadecanoylglycerol (MNXM126203; chebi:77619), C35H68O5, charge 0, SMILES CCCCCCCCCCCCCCCC(=O)OCC(O)COC(=O)CCCCCCCCCCCCCCC
- (9Z)-octadecenoate (MNXM1364393; chebi:30823), C18H33O2, charge -1, SMILES CCCCCCCC/C=C\CCCCCCCC(=O)[O-]
- H(+) (MNXM1; mnx:PROTON), H, charge 1, SMILES [H+]
- 1,3-dihexadecanoyl-2-(9Z-octadecenoyl)glycerol (MNXM133744; chebi:75688), C53H100O6, charge 0, SMILES CCCCCCCC/C=C\CCCCCCCC(=O)OC(COC(=O)CCCCCCCCCCCCCCC)COC(=O)CCCCCCCCCCCCCCC
- H2O (WATER; mnx:WATER), H2O, charge 0, SMILES [H]O[H]

The same reaction in each source database:
- Rhea 40983: 1,3-dihexadecanoyl-2-(9Z-octadecenoyl)glycerol + H2O = 1,3-dihexadecanoylglycerol + (9Z)-octadecenoate + H(+)
